Organism: Homo sapiens

Regulation collected from pathway and interaction resources:
1. FOXO1 (Forkhead box protein O1) activates [this gene product] [HPRD, SPIKE, Wang; PMID 11672436, 11467835, 16840535]
2. HNF4A (Hepatocyte nuclear factor 4-alpha) activates [this gene product] [SPIKE, Wang; PMID 11544200, 12651943, 15933209]
3. FOXA2 (Hepatocyte nuclear factor 3-beta) acts on [this gene product] [SPIKE; PMID 11544200]
4. FOXM1 (Forkhead box protein M1) acts on [this gene product] [SPIKE; PMID 15933209]
5. FOXO3 (Forkhead box protein O3) activates [this gene product] [SPIKE; PMID 16840535]
6. Signalling regulators without a cited paper, each activates [this gene product]: CEBPA, CEBPB, CEBPD, CREB1, FOXA3, HNF1A [Wang]
7. FOXO1 (Forkhead box protein O1) induces transcription of [this gene product] [ExTRI, KEGG, NTNU.Curated, Pavlidis2021, SIGNOR, TFactS, TFe, DoRothEA confidence A; PMID 10960473, 11467835, 12130586, 12373635, 12507516, 12556524, 15047713, 16037130, 16308421, 16492665, 16804074, 18805788, 20577053, 21081708, 22296760, 22384829, 22521266, 23995837]
8. HNF4A (Hepatocyte nuclear factor 4-alpha) induces transcription of [this gene product] [ARACNe-GTEx, DoRothEA-A, ENCODE-proximal, ExTRI, KEGG, ORegAnno, PAZAR, SIGNOR, DoRothEA confidence A; PMID 11864989, 12651943, 12915406, 14722127, 15388792, 15591035, 15702243, 15933209, 16308421, 18805788, 19720831, 20577053, 22384829]
9. CREB1 (Cyclic AMP-responsive element-binding protein 1) induces transcription of [this gene product] [DoRothEA-A, ExTRI, KEGG, NTNU.Curated, PAZAR, SIGNOR, DoRothEA confidence A; PMID 11544200, 12760745, 15388792, 17635106, 19583954, 20022930, 26652733]
10. NR0B2 (Nuclear receptor subfamily 0 group B member 2) represses transcription of [this gene product] [ExTRI, GEREDB, NTNU.Curated, SIGNOR, TRRUST; PMID 15358835, 17909097, 18459945, 18505831, 19720831, 20688914, 21081708]
11. HNF1A (Hepatocyte nuclear factor 1-alpha) induces transcription of [this gene product] [DoRothEA-A, ExTRI, HOCOMOCO, JASPAR, NTNU.Curated, ORegAnno, PAZAR, DoRothEA confidence A; PMID 10766845, 11544200, 11864989, 12760745, 15933209, 9839806]
12. NR3C1 (Glucocorticoid receptor) induces transcription of [this gene product] [ExTRI, NTNU.Curated, SIGNOR; PMID 16037130, 22457708, 26652733]
13. ATF6 (Cyclic AMP-dependent transcription factor ATF-6 alpha) represses transcription of [this gene product] [ExTRI, GEREDB, NTNU.Curated; PMID 20022930]
14. CEBPA (CCAAT/enhancer-binding protein alpha) induces transcription of [this gene product] [ExTRI, NTNU.Curated, PAZAR, DoRothEA confidence D; PMID 15388792]
15. CEBPE (CCAAT/enhancer-binding protein epsilon) induces transcription of [this gene product] [ORegAnno, DoRothEA confidence D; PMID 15933209]
16. CRTC2 (CREB-regulated transcription coactivator 2) induces transcription of [this gene product] [SIGNOR; PMID 26652733]
17. FOXM1 (Forkhead box protein M1) induces transcription of [this gene product] [ORegAnno, PAZAR, DoRothEA confidence D; PMID 15933209]
18. NR1D1 (Nuclear receptor subfamily 1 group D member 1) represses transcription of [this gene product] [ExTRI, IntAct, NTNU.Curated, DoRothEA confidence D; PMID 24311788]
19. NR1I2 (Nuclear receptor subfamily 1 group I member 2) represses transcription of [this gene product] [ExTRI, GEREDB, NTNU.Curated; PMID 17635106]
20. PPARA (Peroxisome proliferator-activated receptor alpha) induces transcription of [this gene product] [ExTRI, NTNU.Curated; PMID 21081500]
21. STAT3 (Signal transducer and activator of transcription 3) represses transcription of [this gene product] [ExTRI, NTNU.Curated; PMID 19264844]
22. TCF7L2 (Transcription factor 7-like 2) represses transcription of [this gene product] [ExTRI, NTNU.Curated; PMID 21901280]
23. Transcription factors without a cited paper, each regulates transcription of [this gene product]: FOXA1 [ENCODE-proximal, PAZAR, TFe, DoRothEA confidence A]; FOXA2 [PAZAR, TFe, DoRothEA confidence A]; FOXO3, FOXO4 [KEGG, TFe, DoRothEA confidence A]
24. Binding partners, no direction known: FOXO6 [KEGG]

Intercellular roles and location: intracellular, transmembrane

Target: G6PC1
Identifier: P35575
Protein name: Glucose-6-phosphatase catalytic subunit 1